Resorcin (cpd01208) in ModelSEED biochemistry

formula C6H6O2, charge 0, mass 110.0; SMILES Oc1cccc(O)c1; InChIKey GHMLBKRAJCXXBS-UHFFFAOYSA-N

Synonyms: 1,3-Benzenediol; 1,3-Dihydroxybenzene; 1,3-Dihydroxybenzol; 1,3-benzenediol; 1,3-dihydroxybenzene; RESORCINOL; Resorcinol; Resorzin

KEGG C01751; MetaCyc CPD-623; ChEBI 27810

Formed in:
- H+ + 2,6-dihydroxybenzoate => CO2 + Resorcin (rxn46560, EC 4.1.1.103)
Consumed in:
- NADPH + O2 + H+ + Resorcin => H2O + NADP + Hydroxyquinol (rxn03563, EC 1.14.13.219, 1.14.13.7)
- NADPH + O2 + H+ + Resorcin => H2O + NADP + Pyrogallol (rxn03564)
- NADH + O2 + H+ + Resorcin => H2O + NAD + Hydroxyquinol (rxn20708, EC 1.14.13.-, 1.14.13.220)
- O2 + 4 Resorcin => 2 H2O + 4 3-benzosemiquinone (rxn36754, EC 1.10.3.2)
- O2 + FADH2 + Resorcin => H2O + FAD + Hydroxyquinol (rxn42158, EC 1.14.14.27)
- S-Adenosyl-L-methionine + Resorcin <=> S-Adenosyl-homocysteine + H+ + 3-methoxyphenol (rxn45229)